Candidate Homo sapiens genes, from OCR of the figure and alias matching: PDC, LPA, PC

Caption: Fatty acid, triacylglycerol synthesis pathway, and function of phospholipase. (A) A schematic diagram of fatty acid and triacylglycerol synthesis pathway in plants. The figure illustrates the acyl-CoA synthesis pathway in the plastid and triacylglycerol (TAG) synthesis pathway by acyltransferase in endoplasmic reticulum (ER). Polyunsaturated fatty acids are synthesized in phosphatidylcholine (PC) by desaturase enzymes such as fatty acid desaturase 2 (FAD2) and FAD3. The FAE1 enzyme elongates the 18:1 fatty acid to 20:1 or 22:1, which are very long-chain fatty acids. Red-colored letters indicate the enzyme that was studied using Clustered regularly interspaced short palindromic repeats (CRISPR) and CRISPR-associated protein 9 (CRISPR/Cas9). The dotted lines represent the flow of the fatty acids in fatty acid and triacylglycerol synthesis. ACCase, acetyl-CoA carboxylase; ACP, acyl carrier protein; CoA, coenzyme A; DGAT, diacylglycerol acyltransferases; ENR, enoyl-ACP reductase; ER, endoplasmic reticulum; FAB2, fatty acid biosynthesis 2; FAD2, fatty acid desaturase 2; FAD3, fatty acid desaturase 3; FAE1, fatty acid elongase 1; FATA, fatty acyl-ACP thioesterase A; FATB, fatty acyl-ACP thioesterase B; GPAT, glycerol-3-phosphate acyltransferase; HD, 3-hydroxy acyl-ACP dehydratase; KAR, 3-ketoacyl-ACP reductase; KAS, β-ketoacyl-acyl carrier protein synthase; LPAT, lysophosphatidic acid acyltransferase; MAT, malonyl-CoA/ACP transacylase; PAP, phosphatidate phosphatase; PC, phosphatidylcholine; PDAT, phospholipid:diacylglycerol acyltransferase; PDC, pyruvate dehydrogenase complex; PDCT, phosphatidylcholine:diacylglycerol cholinephosphotransferase; PEP, phosphoenolpyruvate; and PKp, Plastidial pyruvate kinase. (B) The reaction of phospholipase in plants. Plants have four different forms of phospholipases (PLA1, PLA2, PLC, and PLD). Phospholipase is the enzyme that hydrolyzes phospholipids. The cleavage site of phospholipase is shown on the left figure and indicated by the red dotted lines. The right figure shows the product produced by phospholipase. DAG, diacylglycerol; LPA, lysophosphatidate; PA, phosphatidate; PLA1, phospholipase A1; PLA2, phospholipase A2; PLC, phospholipase C; and PLD, phospholipase D.
Paper: Applications and prospects of genome editing in plant fatty acid and triacylglycerol biosynthesis. Mid-Eum Park, et al. Front Plant Sci. 2022;13:969844. PMC9471015, F1
Pathway figure: Applications and prospects of genome editing in plant fatty acid and triacylglycerol biosynthesis
